Category: Thyrotoxic periodic paralysis
Organism: Homo sapiens
Source: DisGeNet, disease

Members (3):
CACNA1S, GABRA3, KCNJ18